Pathway figure: Canonical pathway and gene network analysis of the 26 identifiers that were expressed in the lungs of PQ-treated rats
Paper: Pulmonary Proteome and Protein Networks in Response to the Herbicide Paraquat in Rats. Il Kyu Cho, et al. J Proteomics Bioinform. 2015 May;8(5):67-79. PMC4629535, F6
Automatic matches of the figure's words to Homo sapiens gene names (unchecked): PAH, BCOR, IRF2BP2, STK17A, ROBO4, CTSW, TP53RK, CPOX, DHODH, CD55, DARS2, SESN1, MARCO, SP1, SPRED2, CDKN2AIP, ELK3, BCL3, HNF4A, VTCN1, NOS3, TP53, TXNRD3, PANK1, DYRK2, HIPK2, UBC, RNF125, MAP3K1, BRSK1, AIFM1, SHC1, UNK, NLRX1, LANCL1, DUSP10, YWHAZ, GRM5, AAK1, GPR174, GPR61, PACS2, VN1R3, GPHRA, VN1R2, TAAR8

Caption: Canonical pathway and gene network analysis of the 26 identifiers that were expressed in the lungs of PQ-treated rats. The 26 identifiers were analyzed using IPA and the identifiers were grouped to 14 canonical biological process pathways. The synaptic long term depression, glutamate receptor signaling, SAPK/JNK signaling, neuropathic pain signaling in dorsal horn neurons and synaptic long term potentiation were found to be the dominant canonical pathways represented by the identifiers. A representative protein network of the dominant canonical pathways was then generated. The network was obtained by merging the 2 highest scored networks into one overall network; cell-to-signaling and interaction, nervous system development and function, cell cycle. C1orf38 was not involved in the highest scored network. Solid grey lines and dotted grey lines indicated direct and indirect interactions, respectively. Arrow-headed lines and simple lines without arrows indicated ‘acts on’ and ‘binding only’, respectively. Solid orange lines and dotted orange lines indicated highlighted direct and indirect interactions, respectively.
